MNXR134130: aldehyde dehydrogenase (NAD(+))

Reaction: NADH (MNXM10) + 3,7-dimethyl-2Z,6E-octadienoic acid (MNXM168676) + H(+) (MNXM1) = neral (MNXM1368414) + NAD(+) (MNXM8) + H2O (WATER)
Mass and charge balanced.
EC numbers: 1.2.1.3 (aldehyde dehydrogenase (NAD(+)))

The same reaction in each source database:
- SABIO-RK 9939: NAD+ + H2O + cis-Citral = NADH + H+ + (2Z)-3,7-Dimethylocta-2,6-dienoic acid
